MIR3152 (Homo sapiens): relations recorded in Comparative Toxicogenomics Database

MIR3152 is affected by butanal [PMID 26079696]; decabromodiphenyl ether [PMID 34166751]; paraquat [PMID 28619522]; propanal [PMID 26079696].